Dermatitis
Organism: Homo sapiens
Source: DisGeNet, disease

Members (13):
- CXCL12, DSG1, EGF, EGFR, HLA-B, HLA-DQA1, ITGB2, NOD2, PARP1, PLA2G4A, SHARPIN, VCAM1, ZFP36